MNXR119449: HECT-type E3 ubiquitin transferase

Reaction: a [HECT-type E3 ubiquitin transferase]-L-cysteine + H(+) + N6-monoubiquitinyl-[protein]-L-lysine = a [HECT-type E3 ubiquitin transferase]-S-ubiquitinyl-L-cysteine + a [protein]-L-lysine
Mass and charge balanced.
Compounds:
- a [HECT-type E3 ubiquitin transferase]-L-cysteine (MNXM147948; metacycM:HECT-Ubiquitin-carrier-protein-E3-L-cys), C3H5NOS*2, charge 0, SMILES [*]N[C@@H](CS)C([*])=O
- H(+) (MNXM1; mnx:PROTON), H, charge 1, SMILES [H+]
- N6-monoubiquitinyl-[protein]-L-lysine (MNXM6407; chebi:134522), C8H14N3O2*3, charge 0, SMILES [*]NCC(=O)NCCCC[C@H](N[*])C([*])=O
- a [HECT-type E3 ubiquitin transferase]-S-ubiquitinyl-L-cysteine (MNXM148074; metacycM:S-ubiquitinyl-HECT-E3-UCP-L-cysteine), C5H7N2O2S*3, charge 0, SMILES [*]NCC(=O)SC[C@H](N[*])C([*])=O
- a [protein]-L-lysine (MNXM729235; metacycM:Protein-L-lysine), C6H13N2O*2, charge 1, SMILES [*]N[C@@H](CCCC[NH3+])C([*])=O
EC numbers: 2.3.2.26 (HECT-type E3 ubiquitin transferase)

The same reaction in each source database:
- MetaCyc RXN-15560: a [HECT-type E3 ubiquitin transferase]-S-ubiquitinyl-L-cysteine + a [protein]-L-lysine => a [HECT-type E3 ubiquitin transferase]-L-cysteine + a [protein]-N6-monoubiquitinyl-L-lysine + H+
